PCC1, protein PATHOGEN AND CIRCADIAN CONTROLLED 1 (Arabidopsis thaliana)
============================================================

Lipid-related gene in the LIPID MAPS Proteome Database (LMP010062). Gene ID 821788. UniProt Q94C26.

Synonyms: PATHOGEN AND CIRCADIAN CONTROLLED 1; PCC1
Alternate names: protein PATHOGEN AND CIRCADIAN CONTROLLED 1
Summary: Encodes a member of a novel 6 member Arabidopsis gene family. Expression of PCC1 is regulated by the circadian clock and is upregulated in response to both virulent and avirulent strains of Pseudomonas syringae pv. tomato.
Disruption Phenotype: Late flowering and defective in UV-C light acceleration of flowering. Strong reduction of FLOWERING LOCUS T (FT) expression. Hypersensitivity to abscisic acid (ABA) and alterations in polar lipid contents and their corresponding fatty acids; reduced levels of phosphatidylinositol (PI) and of 18:0, but increased levels of 18:2 and 18:3 polar lipids. Increased susceptibility to the hemi-biotrophic oomycete pathogen Phytophthora brassicae but enhanced resistance to the necrotrophic fungal pathogen Botrytis cinerea. {ECO:0000269 PubMed:19781011, ECO:0000269 PubMed:23833195}.
Function: Modulates resistance against pathogens including oomycetes (e.g. Hyaloperonospora parasitica and Phytophthora brassicae) and fungi (e.g. Phytophthora brassicae). Controls the abscisic acid-mediated (ABA) signaling pathways. Regulator of the flowering time in response to stress (e.g. UV-C). Regulates polar lipid content; promotes phosphatidylinositol (PI) and 18:0 but prevents 18:2 and 18:3 polar lipids accumulation. {ECO:0000269 PubMed:14614626, ECO:0000269 PubMed:19781011, ECO:0000269 PubMed:23833195}.
Induction: Rapidly up-regulated after pathogen exposure (e.g. avirulent and virulent Pseudomonas syringae pv. tomato) in a salicylic acid (SA) defense-signaling pathway-dependent manner. Circadian-regulation with accumulation during the light period, peaks of expression at the end of the day, and low levels during the dark period. Up-regulated by UV-C light through a SA-dependent process and in a CONSTANS- (CO) dependent manner. {ECO:0000269 PubMed:14614626, ECO:0000269 PubMed:19781011}.
Similarity: Belongs to the CYSTM1 family. {ECO:0000305}.
Subcellular Location: Cell membrane {ECO:0000305 PubMed:19933165}; Single-pass membrane protein {ECO:0000269 PubMed:19933165}.
Tissue Specificity: Expressed at very low levels in seedlings and petioles, and at higher levels in leaves. Also present in phloem sap. {ECO:0000269 PubMed:19781011, ECO:0000269 PubMed:22442409}.
GO process: abscisic acid-activated signaling pathway (IEA); cellular response to UV-C (IDA); circadian rhythm (IDA); defense response (IEA); lipid homeostasis (IMP); lipid metabolic process (IEA); positive regulation of defense response to oomycetes (IMP); positive regulation of phosphatidylinositol biosynthetic process (IMP); regulation of defense response to fungus (IMP); regulation of lipid biosynthetic process (IMP); regulation of photoperiodism, flowering (IMP); response to abscisic acid (IMP); response to bacterium (IDA); salicylic acid mediated signaling pathway (IMP)
GO component: integral component of membrane (IEA); membrane (TAS); plasma membrane (IDA)
Domains: Cysteine-rich transmembrane CYSTM domain